Reactions and enzymes of one metabolic pathway
-  (EC 2.3.1); [acyl-carrier-protein] S-acetyltransferase (EC 2.3.1.38) [Homo sapiens FASN; Mus musculus Fasn; Saccharomyces cerevisiae S288C FAS1]; fatty-acid synthase system (EC 2.3.1.85) [Homo sapiens FASN; Mus musculus Fasn];  (EC 2.8.3): octanoyl-CoA + [acyl-carrier protein] = CoA + octanoyl-[acyl-carrier protein]
   note: natural substrates, generic, protein
   ids: MetaCyc RXN-14954; BRENDA BS320850
-  (EC 2.3.1): octanoyl-CoA + [pyruvate dehydrogenase E2 lipoyl-carrier protein]-L-lysine = [pyruvate dehydrogenase E2 protein] N6-octanoyl-L-lysine + coenzyme A + H+
   note: natural substrates, protein
   ids: MetaCyc RXN-14955
-  (EC 2.3.1): octanoyl-CoA + [2-oxoglutarate dehydrogenase E2 lipoyl-carrier protein]-L-lysine = [2-oxoglutarate-dehydrogenase E2 protein] N6-octanoyl-L-lysine + coenzyme A + H+
   note: natural substrates, protein
   ids: MetaCyc RXN-14958
- lipoyl(octanoyl) transferase (EC 2.3.1.181) [Homo sapiens LIPT2; Mus musculus Lipt2; Saccharomyces cerevisiae S288C LIP2; Escherichia coli K-12 lipB; Arabidopsis thaliana LIP2P2, LIP2, LIP2P; Bacillus subtilis subsp. subtilis str. 168 lipM]: octanoyl-[acp] + [glycine cleavage system lipoyl-carrier protein]-L-lysine = [glycine-cleavage complex H protein] N6-octanoyl-L-lysine + soluble [acyl-carrier protein] + H+
   note: natural substrates, generic, protein
   ids: MetaCyc RXN-13037
- lipoyl synthase (EC 2.8.1.8) [Homo sapiens LIAS; Mus musculus Lias; Saccharomyces cerevisiae S288C LIP5; Escherichia coli K-12 lipA; Arabidopsis thaliana LIP1, LIP1P; Bacillus subtilis subsp. subtilis str. 168 lipA]: S-adenosyl-L-methionine + [glycine-cleavage complex H protein] N6-octanoyl-L-lysine + sulfurated [sulfur carrier] + reduced [2Fe-2S] ferredoxin = [glycine-cleavage complex H protein] N6-[(R)-lipoyl]-L-lysine + L-methionine + 5'-deoxyadenosine + unsulfurated [sulfur carrier] + oxidized [2Fe-2S] ferredoxin
   note: natural substrates, generic, protein
   ids: MetaCyc RXN-14950
- lipoyl synthase (EC 2.8.1.8) [Homo sapiens LIAS; Mus musculus Lias; Saccharomyces cerevisiae S288C LIP5; Escherichia coli K-12 lipA; Arabidopsis thaliana LIP1, LIP1P; Bacillus subtilis subsp. subtilis str. 168 lipA]: S-adenosyl-L-methionine + [pyruvate dehydrogenase E2 protein] N6-octanoyl-L-lysine + sulfurated [sulfur carrier] + reduced [2Fe-2S] ferredoxin = [pyruvate dehydrogenase E2 protein] N6-lipoyl-L-lysine + L-methionine + 5'-deoxyadenosine + unsulfurated [sulfur carrier] + oxidized [2Fe-2S] ferredoxin
   note: natural substrates, generic, protein
   ids: MetaCyc RXN-14957
- lipoyl synthase (EC 2.8.1.8) [Homo sapiens LIAS; Mus musculus Lias; Saccharomyces cerevisiae S288C LIP5; Escherichia coli K-12 lipA; Arabidopsis thaliana LIP1, LIP1P; Bacillus subtilis subsp. subtilis str. 168 lipA]: S-adenosyl-L-methionine + [2-oxoglutarate-dehydrogenase E2 protein] N6-octanoyl-L-lysine + sulfurated [sulfur carrier] + reduced [2Fe-2S] ferredoxin = [2-oxoglutarate dehydrogenase E2 protein] N6-lipoyl-L-lysine + L-methionine + 5'-deoxyadenosine + unsulfurated [sulfur carrier] + oxidized [2Fe-2S] ferredoxin
   note: natural substrates, generic, protein
   ids: MetaCyc RXN-14959
Gene names in square brackets are Swiss-Prot proteins with that EC number.

Pathway: lipoate biosynthesis and incorporation IV (yeast) (MetaCyc pathway; reactions matched in BKMS-react)